Pathway figure: Therapeutic targets of TP53 gene in the context of its classically canonical functions and its latest non-canonical functions in human cancer
Paper: Potential therapeutic targets of TP53 gene in the context of its classically canonical functions and its latest non-canonical functions in human cancer. Toshimichi Tanaka, et al. Oncotarget. 2018 Mar 23;9(22):16234-16247. PMC5882331, F2
Automatic matches of the figure's words to Homo sapiens gene names (unchecked): ATR, ATM, MDM2, TIGAR, SCO2, XPC, BAX
Automatic matches of the figure's words to Mus musculus gene names (unchecked): Atr, Atm, Mdm2, Tigar, Sco2, Ba2, Xpc, Bax

Caption: p53 is activated by a variety of stressors and p53 suppressor genes, such as MDM2. In the nucleus, activated p53 induces the transcriptional activation of many target genes. Moreover, in the cytoplasm, activated p53 has been reported to localize directly in mitochondria and to induce non-transferable dependent apoptosis.
